Reaction: beta-Citronellol + NAD+ <=> (R)-(+)-Citronellal + NADH + H+
KEGG reaction R10125

Equation:
beta-Citronellol + NAD+ <=> (R)-(+)-Citronellal + NADH + H+

Compounds:
- NAD+ (C00003, C21H28N7O14P2)
- NADH (C00004, C21H29N7O14P2)
- H+ (C00080, H)
- (R)-(+)-Citronellal (C09848, C10H18O)
- beta-Citronellol (C09849, C10H20O)

Substrate-product pairs:
- NAD+ / NADH (RC00001)
- (R)-(+)-Citronellal / beta-Citronellol (RC00087)

Pathways:
- Pinene, camphor and geraniol degradation (map00907)
- Biosynthesis of secondary metabolites (map01110)
- Microbial metabolism in diverse environments (map01120)

Enzymes:
- (EC 1.1.1.-)

Orthologs:
- citronellol/citronellal dehydrogenase (atuB, K13774)
- citronellol/citronellal dehydrogenase (atuG, K13775)

Comment:
- citronellol dehydrogenase
